MNXR179359: HYDROXYPYRROLINEDEH-RXN

Reaction: NADH (MNXM10) + (4S)-4-hydroxy-L-glutamate (MNXM1371442) = (3R,5S)-1-pyrroline-3-hydroxy-5-carboxylate (MNXM1372469) + NAD(+) (MNXM8)
Not balanced or not checked.
Compounds:
- NADH (MNXM10; chebi:57945), C21H27N7O14P2, charge -2, SMILES NC(=O)C1=CN([C@@H]2O[C@H](COP(=O)([O-])OP(=O)([O-])OC[C@H]3O[C@@H](N4C=NC5=C4N=CN=C5N)[C@H](O)[C@@H]3O)[C@@H](O)[C@H]2O)C=CC1
- (4S)-4-hydroxy-L-glutamate (MNXM1371442; chebi:6331), C5H8NO5, charge -1, SMILES [NH3+][C@@H](C[C@@H](O)C(=O)[O-])C(=O)[O-]
- (3R,5S)-1-pyrroline-3-hydroxy-5-carboxylate (MNXM1372469; chebi:62612), C5H6NO3, charge -1, SMILES O=C([O-])[C@@H]1C[C@@H](O)C=N1
- NAD(+) (MNXM8; chebi:57540), C21H26N7O14P2, charge -1, SMILES NC(=O)C1=CC=C[N+]([C@@H]2O[C@H](COP(=O)([O-])OP(=O)([O-])OC[C@H]3O[C@@H](N4C=NC5=C4N=CN=C5N)[C@H](O)[C@@H]3O)[C@@H](O)[C@H]2O)=C1

The same reaction in each source database:
- ModelSEED rxn30703 (HYDROXYPYRROLINEDEH-RXN; reac_433): NAD + 3-Hydroxy-L-1-pyrroline-5-carboxylate = NADH + L-erythro-4-Hydroxyglutamate
